Scorpion Venoms
organism not stated, Comparative Toxicogenomics Database, MeSH D012604

Scorpion Venoms affects the activity of protein:
- ACHE (PMID 18418845)
